Pathway: L-serine biosynthesis
Organism: Legionella pneumophila (strain Lens)

Class: Amino-acid biosynthesis

Sub-pathway: L-serine from 3-phospho-D-glycerate
Step 2 of 3: Phosphoserine aminotransferase, gene serC (lpl1369), UniProt Q5WWT0, EC 2.6.1.52
  O-phospho-L-serine + 2-oxoglutarate = 3-phosphooxypyruvate + L-glutamate [RHEA:14329]
  4-(phosphooxy)-L-threonine + 2-oxoglutarate = (R)-3-hydroxy-2-oxo-4-phosphooxybutanoate + L-glutamate [RHEA:16573]
  Cofactors: pyridoxal 5'-phosphate
  Location: Cytoplasm
  Evidence for the pathway: by sequence model
